Relations of Homo sapiens PGAP6 in Comparative Toxicogenomics Database, through Pathway Commons

PGAP6 is affected by 2-palmitoylglycerol [PMID 37199045]; Arsenic [PMID 25304211]; benzo[a]pyrene [PMID 27901495]; cadmium atom [PMID 24376830]; clothianidin [PMID 31626844]; cobalt dichloride [PMID 19320972]; cyclosporin A [PMID 27989131]; menadione [PMID 20044591]; ozone [PMID 35430440]; rotenone [PMID 29955902]; temozolomide [PMID 31758290]; thimerosal [PMID 27188386]; valproic acid [PMID 23179753, 27188386, 28001369, 29154799].